Relations of Homo sapiens UFM1 in Comparative Toxicogenomics Database, through Pathway Commons
This database curates links between chemicals and genes. Its gene-to-gene pairs are inferred by rule, often only because both genes are linked to the same chemical, so the cited papers may not show a direct effect.

UFM1 has its expression controlled by FGF2 [PMID 37664457]; NOG [PMID 27188386].
UFM1 is affected by 17beta-hydroxy-5alpha-androstan-3-one [PMID 16631469]; 2,2',4,4'-Tetrabromodiphenyl ether [PMID 19095052]; Delta(9)-tetrahydrocannabinol [PMID 29691375]; N-acetyl-L-cysteine [PMID 18723479]; Nicotine [PMID 16949557]; Resveratrol [PMID 23557933]; aflatoxin B1 [PMID 27153756]; aflatoxin M1 [PMID 30928695]; aristolochic acid A [PMID 33212167]; benzo[a]pyrene diol epoxide I [PMID 20018196]; bisphenol A [PMID 30903817, 37567409]; carbamazepine [PMID 25979313]; cobalt dichloride [PMID 19376846]; copper(II) sulfate [PMID 19549813]; cyclosporin A [PMID 20106945, 21632981, 25562108, 27989131]; dicrotophos [PMID 28302478]; diuron [PMID 35967413]; dorsomorphin [PMID 27188386]; elesclomol [PMID 18723479]; ethyl methanesulfonate [PMID 23649840]; formaldehyde [PMID 23649840]; hydrogen peroxide [PMID 18951874]; ivermectin [PMID 32959892]; methyl methanesulfonate [PMID 23649840]; methylmercury chloride [PMID 28001369].
UFM1 is affected by methylparaben [PMID 31745603]; perfluorooctane-1-sulfonic acid [PMID 27153767]; phenylmercury acetate [PMID 26272509, 27188386]; polychlorobiphenyl [PMID 21334430]; quercetin [PMID 21632981]; ribonucleotide; sodium arsenite [PMID 30528433, 34032870]; sunitinib [PMID 31533062]; thapsigargin [PMID 22378314]; theophylline [PMID 18951874]; trichostatin A [PMID 24935251]; tunicamycin [PMID 22378314]; valproic acid [PMID 23179753, 27188386, 29154799].